Organisms with evidence: Triticum aestivum
Source: PlantCyc 17.0

Reactions in order:
1. S-adenosyl-L-methionine + tricetin => H+ + selgin + S-adenosyl-L-homocysteine (EC 2.1.1.169)
   enzyme: tricetin 3'-O-methyltransferase [Oryza sativa], encoded by ROMT-9 (Os08g0157500); evidence: PMID 8651913, 16412485, 26082402, 17943312. Note: The ROMT-9 gene of rice was the second rice O-methyltransferase (OMT)-encoding gene to be characterized, after the NOMT gene, which encodes EC 2.1.1.232, naringenin 7-O-methyltransferase and participates in sakuranetin biosynthesis. The ROMT-9 gene was one of 19 genes containing a class 2 OMT domain found in the rice genome. It has the same binding site as EC 2.1.1.68, caffeate O-methyltransferase from Medicago sativa except for one amino-acid difference, an L-valine instead of an L-isoleucine. The gene was expressed in root, stem and leaf tissue. The gene was amplified from cDNA with a His6 tag and expressed in Escherichia coli, and the recombinant protein was purified to near homogeneity. Incubation of the purified protein with several substrates showed that it methylated 3'-hydroxylated flavonoids, including the flavanols (-)-catechin, myricetin and (+)-taxifolin, the flavanone (2S)-eriodictyol, and the flavones quercetin and luteolin, but not on flavonoids that lacked a 3'-OH group. Analysis of the products confirmed that they were methylated on the 3'-OH group. Kinetic analysis determined that the enzyme prefers flavonol or flavone to flavanone substrates. The enzyme was also unable to act on tamarixetin, (a quercetin derivative with a 4' methoxy group), but could act on rhamnetin (a quercetin derivative with a 7-methoxy group). In that study it was reported that the enzyme could transfer only one methyl group to myricetin (which also contains a 5'-OH group) and could not produce further methylation in other positions ad thus the enzyme was defined as a flavonoid 3'-O-methyltransferase. A subsequent study determined that ROMT-9 participates in tricin biosynthesis in rice. A rice T-DNA insertion mutant for ROMT-9 showed 46% reduction in tricin accumulation compared with the wild-type, while luteolin and selgin were increased by 6 and 9.5 times, respectively. Interestingly, incubation of the purified methyltransferase with selgin resulted in its conversion to tricin, suggesting that ROMT-9 also has 5'-hydroxylase activity, contradictory to the previous report. However, it is possible that other methyltransferases are responsible for the 5'-hydroxylation reaction, as both ROMT-15 and -ROMT-17were reported to hydroxylate myricetin and tricetin on both the 3' and the 5' hydroxyl groups. EC 2.1.1.267, flavonoid 3′,5′-methyltransferase
   enzyme: flavonoid O-methyltransferase [Triticum aestivum], encoded by OMT2; evidence: PMID 16730127. Note: A cDNA clone was isolated from wheat leaf cDNA database. The cDNA encodes a gene called TaOMT2 whose product sequentially methylates tricetin. The methylated products were identified by thin layer chromatography and they are; 3'-O-methyltricetin, 3',5'-O-dimethyltricetin and 3',4',5'-O-trimethyltricetin. This single enzyme thus catalyzes the biosynthesis of tricin, tricetin and 3',4',5' -trimethyl ether.
2. S-adenosyl-L-methionine + selgin => H+ + S-adenosyl-L-homocysteine + tricin (EC 2.1.1.169)
   enzyme: flavonoid O-methyltransferase [Triticum aestivum], encoded by OMT2; evidence: PMID 16730127. Note: A cDNA clone was isolated from wheat leaf cDNA database. The cDNA encodes a gene called TaOMT2 whose product sequentially methylates tricetin. The methylated products were identified by thin layer chromatography and they are; 3'-O-methyltricetin, 3',5'-O-dimethyltricetin and 3',4',5'-O-trimethyltricetin. This single enzyme thus catalyzes the biosynthesis of tricin, tricetin and 3',4',5' -trimethyl ether.

Genes (2): ROMT-9, OMT2

Pathway name: tricetin methylation

Identifier: PWY-6631
Pathway class: Flavonol Biosynthesis
Expected taxonomic range: Triticum
References: PMID 16730127, 12440738, 20670441, 18397325, 19705844

Summary:
The flavone aglycone tricetin is found in a number of plants, especially the cereal crops like wheat and maize. It has also been isolated from the pollen of members of myrtaceae [PMID 12440738]. The large diversity of flavonoids is due to O-methylation substitution reactions catalyzed by a family of O-methyltransferases (OMT). In the above pathway a single OMT catalyzes the sequential methylation of tricetin, 3'-O-methyltricetin and 3',5'-O-dimethyltricetin [PMID 16730127]. Of these three products tricin is a major candidate to be developed as a nutraceutical [PMID 20670441]. This OMT is a homodimer, and each subunit is capable of all three steps of sequential methylation [PMID 18397325]. In a study of tricetin on human breast cancer, the resulting cell cycle blockade was attributed to the action of tricetin on G2M phase. Tricetin is thus considered a potential chemotherapeutic drug against human breast cancer [PMID 19705844].
